Emerging Role of Non-Coding RNAs in Pituitary Gland Tumors and Meningioma
The Emerging Role of Non-Coding RNAs in Pituitary Gland Tumors and Meningioma. Soudeh Ghafouri-Fard, et al. Cancers (Basel). 2021 Dec;13(23):5987. PMC8656547, F2

A schematic diagram of the role of various ncRNAs in modulating the TGF-β/SMAD signaling pathway in pituitary gland tumors. According to this cascade, it could be triggered through the binding of active TGF-β with TβRII and forming the TβRI-TβRII heteromeric complex, resulting in phosphorylation of Smad2/3, oligomerization with Smad4, and consequent nuclear translocation to modulate the transcription of ECM genes. Furthermore, Smad7 could play a remarkable role as a negative modulator of the TGF-β cascade. In addition, TGF-β has a significant part in triggering the activation of downstream signaling pathways containing MAPK, modulated by the Ras-Raf-MEK-ERK cascade, and TAK1, regulated by the TAB1 pathway. This could also lead to mediating the activation of MKK4-JNK and MKK3-p38 cascades and upregulation of AP-1 and ATF-2, respectively, and the overexpression of NF- κB to modulate profibrotic responses []. Previous studies have authenticated that several ncRNAs could have a significant part in regulating the TGF-β/SMAD cascade in pituitary gland tumors. As an illustration, recent literature has detected that overexpression of lnc-SNHG1 could considerably elevate the expression level of TβRII through activating TβRII/SMAD3 in invasive pituitary tumor cells via sponging miR-302/372/373/520 []. Furthermore, other research has indicated that upregulation of miR-93-5p could downregulate the expression level of Smad7, thereby activating the TGF-β1/Smad3 signaling-mediated fibrosis of prolactinoma cells []. Green arrows indicate the upregulation of target genes modulated via ncRNAs (miRNAs and lncRNAs); red arrows depict inhibition regulated by them.

Candidate Homo sapiens genes, from OCR of the figure and alias matching: SMAD7, SMAD3, SMAD2, SMAD4, SNHG1, TAB1, TESC, ATF2, TUG1
Candidate Mus musculus genes, from OCR of the figure and alias matching: ras, Smad7, Smad3, Smad2, Smad4, Snhg1, Tab1, Tesc, Tug1
